Pathway figure: Glucose Metabolism and De Novo Lipogenesis (DNL) in Adipocytes
Paper: De Novo Lipogenesis as a Source of Second Messengers in Adipocytes. Wen-Yu Hsiao, et al. Curr Diab Rep. ;19(11):138-138. PMC7251756, F1
Automatic matches of the figure's words to Homo sapiens gene names (unchecked): ACSS2, ACLY, FASN, CS

Caption: (A) Model depicting major metabolic routes of glucose metabolites in adipocytes. In the fed state, insulin stimulates GLUT4 translocation to the plasma membrane and facilitates glucose uptake. Metabolites of glucose generated during glycolysis can enter the pentose phosphate pathway (PPP), which generates NADPH for lipid synthesis; the hexosamine biosynthetic pathway (HBP), which generates UDP-N-acetylglucosamine (UDP-GlcNAc) and promotes O-GlcNAcylation of proteins; and the glycerol-3-phosphoate pathway, which is required to make the glycerol backbone for assembling triacylglycerides (TAGs). Glucose carbons that enter into the mitochondrial TCA cycle as pyruvate are converted to citrate by citrate synthase (CS). Citrate can remain in the TCA cycle, or in times of nutrient abundance, be exported into the cytoplasm and enter the DNL pathway. The major DNL enzymes are ATP citrate lyase (ACLY), which generates acetyl-CoA; acetyl-CoA carboxylase (ACC), which generates malonyl-CoA; and fatty acid synthase (FASN), which synthesizes palmitate. Palmitate is the primary end product of DNL, which can be further processed by desaturases and elongases. DNL enzyme and Glut4 transcription are regulated by ChREBP. Other glycolytic-derived metabolites, such as xylulose-5-phophate (X-5-P) and glucose-6-phosphate (G-6-P), are thought to directly stimulate ChREBP activity. Acetyl-CoA can also be produced from acetate by ACSS2 although ACSS2’s function in adipocytes is not well understood. Note that a large fraction of the lipid stored in TAGs is derived from circulating lipids taken up into the adipocytes, which is discussed in the text but excluded from the figure for simplicity. (B-E) Metabolic intermediates in the DNL pathway also have important second messenger functions, some of which are indicated in each panel for the indicated metabolites, (B) citrate, (C) acetyl-CoA, (D) malonyl-CoA, and (E) palmitate. Disruption in the utilization of these metabolites as second messengers by altering their synthesis, degradation, or flux towards different pathways, could also lead to adipocyte dysfunction in obesity.
